Curated chemical-gene interactions, Comparative Toxicogenomics Database
Organism: Cavia porcellus

Effects on cell and tissue processes:
- the compound affects G protein-coupled acetylcholine receptor signaling pathway, in Trachea (PMID 29736245)

Compound: revefenacin (MeSH C583570)
